Pathway figure: Potential molecular mechanisms by which AP modulates UVB radiation-induced responses in keratinocytes
Paper: Andrographolide Mitigates Inflammation and Reverses UVB-Induced Metabolic Reprogramming in HaCaT Cells. Carolina Manosalva, et al. Int J Mol Sci. 2025 Jul;26(13). PMC12249694, F9
Candidate Homo sapiens genes, from OCR of the figure and alias matching: MAPK1, MAPK3, MAPK11, MAPK12, MAPK13, MAPK14, MAPK8, MAPK9, MAPK10, EPHB2, CRK, AIMP2, GRAP2, AHSA1, POLDIP2, IL6, IL1A, IL1B, CXCL8, HIF1A

Caption: Schematic representation of the potential molecular mechanisms by which AP modulates UVB radiation-induced responses in keratinocytes. UVB radiation exposure induces oxidative stress (ROS), activates the MAPK signaling pathway (ERK1/2 and p38 phosphorylation), and increases the expression of pro-inflammatory genes (IL-1β, IL-6, IL-8, and COX-2). Furthermore, UVB reduces the expression of the transcription factors HIF-1α and PPARγ, which could contribute to the disruption of key metabolic pathways, such as glycolysis, amino acid metabolism, and fatty acid metabolism. AP treatment attenuated UVB-induced ERK1/2 and p38 phosphorylation, decreased the expression of inflammatory genes, and restored HIF-1α and PPARγ levels, thereby promoting the restoration of metabolic balance. UVB also reduced cell migration in the scratch assay, an effect that was reversed by AP, possibly through its anti-inflammatory action and the metabolic reprogramming that it induced. The dotted lines indicate potential effects or modulations that were not directly confirmed in this study. The solid lines indicate the effects experimentally confirmed in this study
